Level of organisation: Molecular
Cell type: hepatocyte
Component: process gene expression (GO:0010467), object acyl-CoA desaturase (PR:000014497), action increased
Upstream events: Activation, AhR; Activation, SREBF1; Activation, LXR; Activation, PXR/SXR
Downstream events: Accumulation, Triglyceride; Increased, Triglyceride formation

Name: Up Regulation, SCD-1
Key event 462, AOP-Wiki

Part of:
- AhR activation leading to hepatic steatosis (AOP 57, as key event)
- NR1I3 (CAR) suppression leading to hepatic steatosis (AOP 58, as key event)
- NR1I2 (Pregnane X Receptor, PXR)  activation leading to hepatic steatosis (AOP 60, as key event)
- G protein-coupled estrogen receptor 1 (GPER) signal pathway in the lipid metabolism disrupting effects (AOP 401, as key event)